GALE deficiency
KEGG variant 2582v1, Homo sapiens
Type: Loss of function
Gene: GALE  UDP-galactose-4-epimerase

Variations:
  mutations; OmimVar: 606953

Networks:
  Galactose degradation (nt06023)

Diseases:
  Galactose epimerase deficiency (H02010)

References:
  Alano A et al. Molecular characterization of a unique patient with epimerase-deficiency galactosaemia. J Inherit Metab Dis 21:341-50 (1998) PMID:9700591
